Participants:
- hexacosanoyl-CoA [hexacosanoyl-CoA(4−)]: CHEBI:64868; formula C47H82N7O17P3S, charge -4; SMILES CCCCCCCCCCCCCCCCCCCCCCCCCC(=O)SCCNC(=O)CCNC(=O)[C@H](O)C(C)(C)COP(=O)([O-])OP(=O)([O-])OC[C@H]1O[C@@H](n2cnc3c(N)ncnc32)[C@H](O)[C@@H]1OP(=O)([O-])[O-]
- H2O [water]: CHEBI:15377; formula H2O, charge 0; SMILES O
- hexacosanoate [cerotate]: CHEBI:31013; formula C26H51O2, charge -1; SMILES CCCCCCCCCCCCCCCCCCCCCCCCCC(=O)[O-]
- CoA [coenzyme A(4−)]: CHEBI:57287; formula C21H32N7O16P3S, charge -4; SMILES CC(C)(COP(=O)([O-])OP(=O)([O-])OC[C@H]1O[C@@H](n2cnc3c(N)ncnc32)[C@H](O)[C@@H]1OP(=O)([O-])[O-])[C@@H](O)C(=O)NCCC(=O)NCCS
- H(+) [hydron]: CHEBI:15378; formula H, charge 1; SMILES [H+]
Reaction SMILES (left to right): CCCCCCCCCCCCCCCCCCCCCCCCCC(=O)SCCNC(=O)CCNC(=O)[C@H](O)C(C)(C)COP(=O)([O-])OP(=O)([O-])OC[C@H]1O[C@@H](N2C=NC3=C2N=CN=C3N)[C@H](O)[C@@H]1OP(=O)([O-])[O-].[H]O[H]>>CCCCCCCCCCCCCCCCCCCCCCCCCC(=O)[O-].CC(C)(COP(=O)([O-])OP(=O)([O-])OC[C@H]1O[C@@H](N2C=NC3=C2N=CN=C3N)[C@H](O)[C@@H]1OP(=O)([O-])[O-])[C@@H](O)C(=O)NCCC(=O)NCCS.[H+]
Status: approved, chemically balanced.

Enzymes curated in Swiss-Prot (10 proteins, 3 organisms):
- Homo sapiens (Human): ABCD3, ATP-binding cassette sub-family D member 3 (P28288; physiological direction left-to-right; curator inference; PMID:23671276, PMID:39223112); ABCD1, ATP-binding cassette sub-family D member 1 (P33897; physiological direction left-to-right; experimental; PMID:33500543); BAAT, Bile acid-CoA:amino acid N-acyltransferase (Q14032; physiological direction left-to-right; experimental; PMID:12810727)
- Mus musculus (Mouse): Abcd1, ATP-binding cassette sub-family D member 1 (P48410; physiological direction left-to-right; by similarity); Abcd3, ATP-binding cassette sub-family D member 3 (P55096; physiological direction left-to-right; by similarity); Baat, Bile acid-CoA:amino acid N-acyltransferase (Q91X34; physiological direction left-to-right; by similarity); Acot3, Acyl-coenzyme A thioesterase 3 (Q9QYR7; physiological direction left-to-right; experimental; PMID:15007068)
- Rattus norvegicus (Rat): Abcd1, ATP-binding cassette sub-family D member 1 (D3ZHR2; physiological direction left-to-right; by similarity); Abcd3, ATP-binding cassette sub-family D member 3 (P16970; physiological direction left-to-right; by similarity); Baat, Bile acid-CoA:amino acid N-acyltransferase (Q63276; physiological direction left-to-right; by similarity)

Literature: PMID:15007068, PMID:12810727

These participants make up RHEA:40791: hexacosanoyl-CoA + H2O = hexacosanoate + CoA + H(+)
Gene Ontology function: GO:0052817 very long-chain fatty acyl-CoA hydrolase activity
Specific form of: a very long-chain fatty acyl-CoA + H2O = a very long-chain fatty acid + CoA + H(+) (RHEA:67072)
